Protein lipoylation via endogenous pathway in Aeropyrum pernix (strain ATCC 700893 / DSM 11879 / JCM 9820 / NBRC 100138 / K1)

Class: Protein modification

Sub-pathway: protein N(6)-(lipoyl)lysine from octanoyl-[acyl-carrier-protein]
Step 2 of 2: Lipoyl synthase, gene lipA (APE_2344.1), UniProt Q9Y9E3, EC 2.8.1.8
  [[Fe-S] cluster scaffold protein carrying a second [4Fe-4S](2+) cluster] + N(6)-octanoyl-L-lysyl-[protein] + 2 oxidized [2Fe-2S]-[ferredoxin] + 2 S-adenosyl-L-methionine + 4 H(+) = [[Fe-S] cluster scaffold protein] + N(6)-[(R)-dihydrolipoyl]-L-lysyl-[protein] + 4 Fe(3+) + 2 hydrogen sulfide + 2 5'-deoxyadenosine + 2 L-methionine + 2 reduced [2Fe-2S]-[ferredoxin] [RHEA:16585]
  Cofactors: [4Fe-4S] cluster
  Location: Cytoplasm
  Evidence for the pathway: by sequence model
